Possible Homo sapiens genes, matched automatically to the figure's text: IFNAR1, IFNAR2, JAK1, TYK2, IRF9, STAT1, STAT2, KPNA1

Caption: A supposed mechanism on the dual role of pB318L in viral replication. pB318L can function as a typical GGPPS that produces isoprenoids [such as geranyl pyrophosphate (GPP), FPP and GGPP] that may act as the isoprenoid tail of the coenzyme Q in mitochondria. On the other hand, as a nuclear import protein harboring a unique N-terminal NLS, one of its potential functions is the inhibition of IFN-stimulated gene factor 3 (ISGF3) complex translocation to antagonize JAK-STAT signaling pathway
Paper: Structure-function insights into the dual role of African swine fever virus pB318L: A typical geranylgeranyl-diphosphate synthase and a nuclear import protein. Hai-Fan Zhao, et al. Virol Sin. 2025 Apr;40(2). PMC12130998, F7
Pathway figure: Supposed mechanism on the dual role of pB318L in viral replication
